Protein: MVP (major vault protein)
Organism: Homo sapiens
Source: PhosphoSitePlus regulatory sites
Protein type: RNA-binding
UniProt: Q14764

Modified sites with a known effect (2):
- T52 phosphorylation: FAPMRMVtVPPRHYC | domain Vault_2 | function: molecular association, regulation; activity, inhibited | process: DNA repair, induced | protein binding: 14-3-3 epsilon (induced) | note: 14-3-3e negatively regulating the BLM resistance activity of MVP and induce DDR | PMID 23590642
- S864 phosphorylation: PLGRRVAsGPSPGEG | function: molecular association, regulation; activity, inhibited | process: DNA repair, induced | protein binding: 14-3-3 epsilon (induced) | note: 14-3-3e negatively regulating the BLM resistance activity of MVP and induce DDR | PMID 23590642
